L-proline biosynthesis in Streptococcus pyogenes serotype M2 (strain MGAS10270)

Class: Amino-acid biosynthesis

Sub-pathway: L-glutamate 5-semialdehyde from L-glutamate
Step 1 of 2: Glutamate 5-kinase, gene proB (MGAS10270_Spy1489), UniProt Q1JFK5, EC 2.7.2.11
  L-glutamate + ATP = L-glutamyl 5-phosphate + ADP [RHEA:14877]
  Location: Cytoplasm
  Function: Catalyzes the transfer of a phosphate group to glutamate to form L-glutamate 5-phosphate.
  Evidence for the pathway: by sequence model
